Receptor: Slc5a7
Organism: Mus musculus
Protein name: High affinity choline transporter 1

Ligands in cell-cell communication lists:
- Choline: listed by MEBOCOST; metabolite transporter